Possible Homo sapiens genes, matched automatically to the figure's text: MAPK3, S100A12, RAMP1, MAPK1, P2RX3

Caption: Schematic representation of BK-induced effects on purinergic transmission in trigeminal ganglia. By activating its specific neuronal receptors (1), BK modulates P2X3 receptor function (2) (), and induces the release of CGRP (3). CGRP can either act autocrinally on its neuronal receptors (4), leading to the upregulation of P2X3 receptor function (), or paracrinally on the surrounding SGCs. Activation of the glial CGRP receptors in turn stimulates the ERK1/2 MAP kinase signaling pathway (5), and promotes P2Y receptor-mediated responses, as demonstrated by the potentiation of ADP- and UTP-induced increases in [Ca2+]i (6), which might be associated to the enhancement of purinergic sensitivity in SGCs. A significant release of pro/anti-inflammatory cytokines is also observed (7), which could further contribute to cell-to-cell communication within the ganglion. A significantly higher basal and stimulated CGRP release, likely responsible for the upregulation of P2X3 receptor signaling (), together with an increased percentage of nucleotide-responding cells after exposure to BK were detected in trigeminal ganglia from CaV2.1 a1 R192Q mutant KI mice, which indicates the importance of generating and maintaining an enhanced proalgogenic tissue state in migraine (see Discussion for details).
Paper: Calcitonin Gene-Related Peptide-Mediated Enhancement of Purinergic Neuron/Glia Communication by the Algogenic Factor Bradykinin in Mouse Trigeminal Ganglia from Wild-Type and R192Q Cav2.1 Knock-In Mice: Implications for Basic Mechanisms of Migraine Pain. Stefania Ceruti, et al. J Neurosci. 2011 Mar 9;31(10):3638-3649. PMC6622774, F9
Pathway figure: Schematic representation of BK-induced effects on purinergic transmission in trigeminal ganglia
